lenabasum
Mus musculus, Comparative Toxicogenomics Database, MeSH C471849

Interactions in context:
- lenabasum inhibits the reaction [Bleomycin results in increased expression of ACTA2 protein] (PMID 27153807)
- lenabasum inhibits the reaction [Bleomycin results in increased expression of ANGPTL3 protein] (PMID 30825431)
- lenabasum inhibits the reaction [Bleomycin results in decreased expression of CBX8 mRNA] (PMID 30825431)
- lenabasum inhibits the reaction [Bleomycin results in increased expression of CCN2 protein] (PMID 27153807)
- lenabasum inhibits the reaction [Bleomycin results in increased expression of CCR5 mRNA] (PMID 30825431)
- lenabasum inhibits the reaction [Bleomycin results in increased expression of CD33 mRNA] (PMID 30825431)
- lenabasum inhibits the reaction [Bleomycin results in decreased expression of CENPE mRNA] (PMID 30825431)
- lenabasum inhibits the reaction [Bleomycin results in increased expression of CX3CL1 protein] (PMID 30825431)
- lenabasum promotes the reaction [Bleomycin results in decreased expression of DLL4 protein] (PMID 30825431)
- lenabasum inhibits the reaction [Bleomycin results in increased expression of EMCN mRNA] (PMID 30825431)
- lenabasum inhibits the reaction [Bleomycin results in decreased expression of ESPL1 mRNA] (PMID 30825431)
- lenabasum inhibits the reaction [Bleomycin results in increased expression of FGF7 protein] (PMID 30825431)
- lenabasum inhibits the reaction [Bleomycin results in increased expression of HCLS1 mRNA] (PMID 30825431)
- lenabasum promotes the reaction [Bleomycin results in decreased expression of HGF protein] (PMID 30825431)
- lenabasum inhibits the reaction [Bleomycin results in increased expression of IFITM1 mRNA] (PMID 30825431)
- lenabasum inhibits the reaction [Bleomycin results in increased expression of IL13RA1 mRNA] (PMID 30825431)
- lenabasum inhibits the reaction [Bleomycin results in decreased expression of INSIG1 mRNA] (PMID 30825431)
- lenabasum inhibits the reaction [Bleomycin results in increased expression of ITGB2 mRNA] (PMID 30825431)
- lenabasum inhibits the reaction [Bleomycin results in increased expression of LCP1 mRNA] (PMID 30825431)
- lenabasum inhibits the reaction [Bleomycin results in increased expression of LGALS9 mRNA] (PMID 30825431)
- lenabasum inhibits the reaction [Bleomycin results in decreased expression of LHFPL6 mRNA] (PMID 30825431)
- lenabasum inhibits the reaction [Bleomycin results in increased expression of LPXN mRNA] (PMID 30825431)
- lenabasum promotes the reaction [Bleomycin results in increased expression of PDGFAA protein] (PMID 30825431)
- lenabasum inhibits the reaction [Bleomycin results in decreased expression of PPARG protein] (PMID 27153807)
- lenabasum inhibits the reaction [Bleomycin results in increased expression of PPFIA4 mRNA] (PMID 30825431)
- lenabasum inhibits the reaction [Bleomycin results in increased expression of PRL2C2 protein] (PMID 30825431)
- lenabasum inhibits the reaction [Bleomycin results in increased expression of PTAFR mRNA] (PMID 30825431)
- lenabasum inhibits the reaction [Bleomycin results in increased expression of RAC2 mRNA] (PMID 30825431)
- lenabasum inhibits the reaction [Bleomycin results in decreased expression of RAD51AP1 mRNA] (PMID 30825431)
- lenabasum inhibits the reaction [Bleomycin results in decreased expression of ROBO1 mRNA] (PMID 30825431)
- lenabasum inhibits the reaction [Bleomycin results in decreased expression of SCUBE3 mRNA] (PMID 30825431)
- lenabasum inhibits the reaction [Bleomycin results in increased expression of SERPINB2 mRNA] (PMID 30825431)
- lenabasum inhibits the reaction [Bleomycin results in decreased expression of SERPINE1 protein] (PMID 30825431)
- lenabasum inhibits the reaction [Bleomycin results in decreased expression of SLC6A15 mRNA] (PMID 30825431)
- lenabasum inhibits the reaction [Bleomycin results in decreased expression of SLC7A1 mRNA] (PMID 30825431)
- lenabasum inhibits the reaction [Bleomycin results in increased expression of SLPI mRNA] (PMID 30825431)
- lenabasum inhibits the reaction [Bleomycin results in decreased expression of SMTN mRNA] (PMID 30825431)
- lenabasum inhibits the reaction [Bleomycin results in increased expression of TGFB1 protein] (PMID 27153807)
- lenabasum inhibits the reaction [Bleomycin results in increased expression of THBS2 protein] (PMID 30825431)
- lenabasum inhibits the reaction [Bleomycin results in increased expression of TNC protein] (PMID 30825431)
- lenabasum inhibits the reaction [Bleomycin results in increased expression of VAV1 mRNA] (PMID 30825431)
- lenabasum inhibits the reaction [Bleomycin results in increased expression of VEGFB protein] (PMID 30825431)
- lenabasum inhibits the reaction [Bleomycin results in decreased expression of WIF1 mRNA] (PMID 30825431)

Effects on cell and tissue processes:
- lenabasum inhibits the reaction [Bleomycin results in increased positive regulation of collagen biosynthetic process], in Lung (PMID 27153807)
- lenabasum inhibits the reaction [Bleomycin results in increased positive regulation of collagen biosynthetic process], in Skin (PMID 30825431)
- lenabasum inhibits the reaction [[Bleomycin results in increased positive regulation of collagen biosynthetic process] which results in increased abundance of Hydroxyproline], in Lung (PMID 27153807)
- lenabasum inhibits the reaction [Bleomycin results in increased positive regulation of collagen fibril organization], in Skin, Blood Vessels (PMID 30825431)
- lenabasum inhibits the reaction [Bleomycin results in increased positive regulation of pathway-restricted SMAD protein phosphorylation], in Lung (PMID 27153807)
- lenabasum results in increased positive regulation of protein localization to nucleus, in Lung (PMID 27153807)
- [lenabasum results in increased positive regulation of protein localization to nucleus] which affects the localization of PPARG protein, in Lung (PMID 27153807)
- lenabasum inhibits the reaction [Bleomycin results in decreased tissue homeostasis], in Subcutaneous Fat (PMID 30825431)
